MNXR104904: Transport into the mitochondria (carnitine)

Reaction: Timnodonyl carnitine [side 1] = Timnodonyl carnitine [side 2]
Mass and charge balanced. Transport between compartments.
Compounds:
- Timnodonyl carnitine (MNXM9158; biggM:tmndnccrn), C27H43NO4, charge 0, SMILES CCC=CC/C=C\C/C=C\C/C=C\CC=CCCCC(=O)O[C@H](CC(=O)[O-])C[N+](C)(C)C

The same reaction in each source database:
- BiGG TMNDNCCRNt (Transport into the mitochondria (carnitine)): Timnodonyl carnitine [mitochondrion] = Timnodonyl carnitine [cytosol]
